Pathway figure: Niche-Associated Activation of Rac Promotes the Asymmetric Division of Drosophila Female Germline Stem Cells
Paper: Niche-Associated Activation of Rac Promotes the Asymmetric Division of Drosophila Female Germline Stem Cells. Wen Lu, et al. PLoS Biol. 2012 Jul;10(7):e1001357. PMC3389017, Figure 7
Candidate Homo sapiens genes, from OCR of the figure and alias matching: BMP10, BMP8A, GDF6, GDF2, BMP7, RAC1, BMP15, GDF1, BMP4, BMP1, RHOG, BMP6, BMP5, RAC3, BMP8B, GDF3, GDF7, APC2, MAPK9, GSC, BMP2, GDF5, RAC2, MAPK8, BMP3, MAPK10

Caption: Activated Rac (Rac*) at the CpC-GSC interface sets up an intracellular polarity within the GSC that couples the control of the plane of cell division to the response to the extracellular BMP maintenance signal. Activated Rac concentrates Apc2 at the CpC-GSC interface to orient a centrosome during interphase. The GSC will arrest in prometaphase if one centrosome is not present at the CpC-GSC interface. These two mechanisms act together to ensure that the GSC mitotic spindle is perpendicular to the niche-GSC interface. Rac also activates the JNK pathway to promote BMP signaling in the GSC, possibly by increasing competitiveness of the GSC for BMP ligands.
